Data on one enzyme class from the literature (BRENDA)
Reaction: S-(hydroxymethyl)glutathione = glutathione + formaldehyde

Gönrich, M.; Bartoschek, S.; Hagemeier, C.H.; Griesinger, C.; Vorholt, J.A. A glutathione-dependent formaldehyde-activating enzyme (Gfa) from Paracoccus denitrificans detected and purified via two-dimensional proton exchange NMR spectroscopy (2002), J. Biol. Chem., 277, 3069-3072.
Organisms: Paracoccus denitrificans
Reaction and mechanism: S-(hydroxymethyl)glutathione = glutathione + formaldehyde (the enzyme from Paracoccus denitrificans accelerates the spontaneous reaction in which the adduct of formaldehyde and glutathione is formed, i.e. the substrate for EC 1.1.1.284, S-(hydroxymethyl)glutathione dehydrogenase, in the formaldehyde-detoxification pathway)
Natural substrates and products: S-(hydroxymethyl)glutathione -> glutathione + formaldehyde (the enzyme accelerates the spontaneous reaction in which the adduct of formaldehyde and glutathione is formed, i.e. the substrate for EC 1.1.1.284, S-(hydroxymethyl)glutathione dehydrogenase, in the formaldehyde-detoxification pathway)
Substrates and products: S-(hydroxymethyl)glutathione -> glutathione + formaldehyde
Specific activity: 350 µmol/min/mg
Subunits: x * 21000, SDS-PAGE
Molecular weight: 21000 Da (x * 21000, SDS-PAGE)

Neculai, A.M.; Neculai, D.; Griesinger, C.; Vorholt, J.A.; Becker, S. A dynamic zinc redox switch (2005), J. Biol. Chem., 280, 2826-2830.
Organisms: Paracoccus denitrificans
Substrates and products: glutathione + formaldehyde -> S-(hydroxymethyl)glutathione
Metals and ions: Zn (the enzyme has a new fold with two zinc-sulfur centers, one that is structural (zinc tetracoordinated) and one catalytic (zinc apparently tricoordinated). In the complex of enzyme with glutathione, the catalytic zinc is displaced due to disulfide bond formation of glutathione with one of the zinc-coordinating cysteines)
Crystal structure: vapor diffusion method, crystallization of enzyme and enzyme in complex with glutathione

Hopkinson, R.J.; Leung, I.K.; Smart, T.J.; Rose, N.R.; Henry, L.; Claridge, T.D.; Schofield, C.J. Studies on the glutathione-dependent formaldehyde-activating enzyme from Paracoccus denitrificans (2015), PLoS ONE, 10, e0145085 .
Organisms: Paracoccus denitrificans
Reaction and mechanism: S-(hydroxymethyl)glutathione = glutathione + formaldehyde (GSH reacts with HCHO via its nucleophilic thiol group to form the intermediate S-hydroxymethylglutathione (HMG). The catalysis of enzyme glutathione-dependent formaldehyde-activating enzyme (GFA) is proposed to proceed via a highly unusual mechanism involving translocation of this second zinc ion to another undefined site on the protein. HMG formation is subsequently catalysed at this site before the zinc ion returns to the trigonal planar site after catalysis)
Natural substrates and products: 5,6,7,8-tetrahydromethanopterin + formaldehyde -> 5,10-methylenetetrahydromethanopterin + H2O
Substrates and products: the enzyme glutathione-dependent formaldehyde-activating enzyme (GFA) from Paracoccus denitrificans catalyzes S-hydroxymethylglutathione (HMG) formation from glutathione and formaldehyde. Enzyme GFA binds glutathione but does not directly catalyse HMG formation under standard conditions. It is possible that GFA acts as a glutathione carrier that acts to co-localise glutathione and formaldehyde in a cellular context. NMR exchange spectroscopy is used for ligand identification. Glutathione binding structure, overview
Metals and ions: Zn2+ (required, the GFA domain contains two zinc binding sites, one zinc ion is coordinated by four cysteinyl thiols (C31, C33, C99 and C102) in a tetrahedral geometry, whereas the other zinc ion is coordinated by three cysteinyl thiols (C52, C54 and C57) in a trigonal planar geometry. GSH binding induces translocation of the second zinc ion. Manual model building of the catalytic zinc site)
Function: GFA catalysis is proposed to proceed via a highly unusual mechanism involving translocation of this second zinc ion to another undefined site on the protein. HMG formation is then catalysed at this site before the zinc ion returns to the trigonal planar site after catalysis; physiological function (GFA binds glutathione but does not directly catalyse S-hydroxymethylglutathione formation under standard conditions. Instead, it may be a glutathione carrier that acts to colocalise glutathione and formaldehyde in a cellular context); physiological function (the enzyme glutathione-dependent formaldehyde-activating enzyme (GFA) from Paracoccus denitrificans catalyzes S-hydroxymethylglutathione (HMG) formation from glutathione and formaldehyde. HMG may then be oxidised by an alcohol dehydrogenase to form S-formylglutathione, which is further metabolised by S-formylglutathione hydrolase to give formate, thus returning GSH to the cellular pool. Enzyme GFA binds glutathione but does not directly catalyse HMG formation under standard conditions. It is possible that GFA acts as a glutathione carrier that acts to co-localise glutathione and formaldehyde in a cellular context)
Crystal structure: analysis of seleno-methionine-labeled enzyme GFA X-ray crystal structures from Paracoccus denitrificans, PDB IDs 1X6M and 1XA8. Crystallization of purified recombinant detagged enzyme, free or as Gfa-glutathione complex, vapor diffusion by mixing 0.002 ml of 9 mg/ml protein in 20 mM HEPES, pH 7.0, and 100 mM NaCl with 0.002 ml of reservoir solution containing 2.0-2.1 M (NH4)2SO4, 4% PEG 400, and 0.1 M HEPES, pH 7.4, for the enzyme complex crystals, 10 mM of the reduced form of L-glutathione and 5 mM 2-mercaptoethanol are added to the reservoir solution, X-ray diffraction structure determination and analysis at 2.35 A resolution
Cloning: gene gfa, recombinant expression of His10-tagged enzyme in Escherichia coli strain BL21(DE3), over expression of seleno-methionine-labeled enzyme
Purification: recombinant His10-tagged enzyme from Escherichia coli strain BL21(DE3) by nickel affinity chromatography, tag cleavage by TEV protease, and gel filtration

Enzyme: EC 4.4.1.22: S-(hydroxymethyl)glutathione synthase.
Class: Lyases > Carbon-sulfur lyases > Carbon-sulfur lyases (only sub-subclass identified to date)
Synonyms: EC 1.2.1.1, Gfa, glutathione-dependent formaldehyde-activating enzyme
BRENDA pathways: formaldehyde oxidation
KEGG pathways: Methane metabolism; Microbial metabolism in diverse environments
MetaCyc pathways: formaldehyde oxidation II (glutathione-dependent)
Gönrich 2002, Names used: EC 1.2.1.1 (formerly, part transferred); Gfa; glutathione-dependent formaldehyde-activating enzyme
Neculai 2005, Names used: Gfa
Hopkinson 2015, Protein: gfa (Q51669)
Hopkinson 2015, Names used: Gfa; glutathione-dependent formaldehyde-activating enzyme